Text mining of the figure suggests these Homo sapiens genes: CD93, FOXP3, CD4, SMAD3

Caption: A potential cascade of molecular events leading to reduced differentiation of regulatory T cells for prevention of autoimmunity. Apoptosis of acinar cells in the salivary gland occurs as a biphasic event, first during early gland development, then during the clinical phase of disease. Studies suggest that C1q and the alternative complement is an active factor in the clearance of apoptotic cells and debris. However, the genes of the moesin signal transduction pathway that normally leads to Il2 gene activation are not up-regulated. Il-2 is an important factor in activation of the Foxp3 gene, thus a reduced IL-2 level, in turn, is hypothesized here to prevent proper activation of TREG cells.
Paper: What can Sjögren’s syndrome-like disease in mice contribute to human Sjögren’s syndrome?. Ammon B. Peck, et al. Clin Immunol. ;182:14-23. PMC5763483, Fig. 3
Pathway figure: Potential cascade of molecular events leading to reduced differentiation of regulatory T cells for prevention of autoimmunity
